dehydro-D-arabinono-1,4-lactone biosynthesis
Organism: Saccharomyces cerevisiae S288C
Type: Gene Ontology causal activity model

Steps, upstream to downstream:
1. D-arabinose 1-dehydrogenase (NAD+) activity, enabled by ARA2 [automatically integrated combinatorial: GO_REF:0000123]
   D-arabinose + NAD(1-) => hydron + D-arabinono-1,4-lactone + NADH(2-) [GO_REF:0000123]
   occurs in: cytosol [GO_REF:0000123]
   part of: dehydro-D-arabinono-1,4-lactone biosynthetic process [GO_REF:0000123]
   provides input for step 3 (ALO1 D-arabinono-1,4-lactone oxidase activity) [automatically integrated combinatorial: GO_REF:0000123]
2. D-arabinose 1-dehydrogenase [NAD(P)+] activity, enabled by ARA1 [automatically integrated combinatorial: GO_REF:0000123]
   NAD(P)(+) + D-arabinose => NAD(P)H + hydron + D-arabinono-1,4-lactone [GO_REF:0000123]
   occurs in: cytosol [GO_REF:0000123]
   part of: dehydro-D-arabinono-1,4-lactone biosynthetic process [GO_REF:0000123]
   provides input for step 3 (ALO1 D-arabinono-1,4-lactone oxidase activity) [automatically integrated combinatorial: GO_REF:0000123]
3. D-arabinono-1,4-lactone oxidase activity, enabled by ALO1 [automatically integrated combinatorial: GO_REF:0000123]
   dioxygen + D-arabinono-1,4-lactone => hydrogen peroxide + dehydro-D-arabinono-1,4-lactone [GO_REF:0000123]
   occurs in: cytosol [GO_REF:0000123]
   part of: dehydro-D-arabinono-1,4-lactone biosynthetic process [GO_REF:0000123]

Gene products: ALO1, ARA1, ARA2